Candidate Homo sapiens genes, from OCR of the figure and alias matching: KEAP1, PRC1, USP7, ATF4, SLC7A11, KDM3B, MIR557, UFM1, IRS1, OTUB1, BECN1, SLC3A2, CD44
Candidate Mus musculus genes, from OCR of the figure and alias matching: Keap1, Prc1, ras, 106821731, Usp7, Eif2a, Atf4, Slc7a11, Kdm3b, Ufm1, Otub1, Becn1, Slc3a2, Cd44

Caption: Regulation of SLC7A11 gene expression at multiple levels: Transcription levels: KEAP1-NRF2-AP-1/ARE axis, GCN2-eIF-2α-ATF4 axis, RAS-RAF-MEK-ERK-ETS-1 axis, p53, and ATF3. Epigenetic modification levels: BAP1- and PRC1-associated histone H2A ubiquitination, USP7- and p53-associated histone H2B ubiquitination, and KDM3B- and KDM4A-associated histone methylation. Posttranscriptional levels and translational levels: NMD, a series of microRNAs, and IGF-IR-IRS-1. Posttranslational levels: Protein degradation: the mTORC1-lysosomal degradation pathway and OTUB1-ubiquitin-proteasomal degradation pathway. Protein modification: UFM1-UFMylation. Protein–protein interactions: SLC7A11 and CD44, SLC7A11 and BECN1. AARE: amino acid response element; AMPK: adenosine 5‘-monophosphate-activated protein kinase; AP-1: activator Protein-1; ARE: antioxidant response element; ATF3: activating transcription factor 3;ATF4: activating transcription factor 4; BAP1: BRCA1-associated protein-1; BECN1: beclin 1; CD44: CD44 molecule; eIF-2α: eukaryotic initiation factor 2α; GAS: gamma-activated sequence; GCN2: general control nonderepressible-2; H2A ub: histone H2A ubiquitination; H2B ub: histone H2B ubiquitination; H3K9me: methylation of histone H3 Lys 9; IGF-IR: type I insulin-like growth factors receptor; IRS-1: insulin receptor substrate; KDM3B: histone H3 lysine 9 demethylase 3B; KDM4A: histone H3 lysine 9 demethylase 4A;KEAP1: Kelch-like ECH-associated protein-1; mTORC1: mechanistic target of rapamycin complex 1; NMD: nonsense-mediated mRNA decay; NRF2: nuclear factor erythroid 2-related factor 2; OTUB1: OTU deubiquitinase, ubiquitin aldehyde binding 1; p53: tumour protein p53; PRC1: polycomb repressive complex 1; SLC3A2: solute carrier family 3 member 2; SLC7A11: solute carrier family 7 member 11; STATs: signal transducer and activator of transcription; UFM1: the ubiquitin-fold modifier 1; USP7: ubiquitin-specific processing protease 7.
Paper: The Role of SLC7A11 in Cancer: Friend or Foe?. Sijia Li, et al. Cancers (Basel). 2022 Jul;14(13):3059. PMC9264807, F2
Pathway figure: SLC7A11 in Cancer: Friend or Foe?
